Kinetic measurements of one enzymatic reaction
Hordeum vulgare: UDP-glucose 4-epimerase (EC 5.1.3.2), UGE1 (Q58IJ6). Source: Gene expression patterns and catalytic properties of UDP-D-glucose 4-epimerases from barley (Hordeum vulgare L.) (PMID 16266295).
  - reverse direction; rate law Michaelis-Menten; recombinant; pH 8, 25 °C; Km(UDP-N-acetyl-D-galactosamine) 0.00016 M, kcat/Km(UDP-N-acetyl-D-galactosamine) 8e+05 M^-1 s^-1, kcat 0.12 s^-1, concentration(unknown compound) 0.00016 mg/ml
  - forward direction; rate law Michaelis-Menten; recombinant; pH 8, 25 °C; kcat 0.07 s^-1, Km(UDP-N-acetyl-D-glucosamine) 0.0002 M, concentration(unknown compound) 0.00016 mg/ml, kcat/Km(UDP-N-acetyl-D-glucosamine) 4e+05 M^-1 s^-1

Reaction: UDP-N-acetyl-D-glucosamine <-> UDP-N-acetyl-D-galactosamine (SABIO-RK)
Pathways: Amino sugar and nucleotide sugar metabolism; Biosynthesis of nucleotide sugars; Metabolic pathways; O-Antigen nucleotide sugar biosynthesis
KEGG Reaction: R00418
MetaNetX Reaction: MNXR146643